MNXR115070: flavonol-3-O-triglucoside O-coumaroyltransferase

Reaction: (E)-4-coumaroyl-CoA (MNXM1363816) + a flavonol 3-O-(beta-D-glucosyl-(1->2)-beta-D-glucosyl (1->2)-beta-D-glucoside) (MNXM734132) = CoA (MNXM727276) + a flavonol 3-O-(6-(4-coumaroyl)-beta-D glucosyl-(1->2)-beta-D-glucosyl-(1->2)-beta-D-glucoside) (MNXM731830)
Mass and charge balanced.
Compounds:
- (E)-4-coumaroyl-CoA (MNXM1363816; chebi:85008), C30H38N7O18P3S, charge -4, SMILES CC(C)(COP(=O)([O-])OP(=O)([O-])OC[C@H]1O[C@@H](N2C=NC3=C2N=CN=C3N)[C@H](O)[C@@H]1OP(=O)([O-])[O-])[C@@H](O)C(=O)NCCC(=O)NCCSC(=O)/C=C/C1=CC=C(O)C=C1
- a flavonol 3-O-(beta-D-glucosyl-(1->2)-beta-D-glucosyl (1->2)-beta-D-glucoside) (MNXM734132; metacycM:Flavonol-glucosyl-glucosyl-glucosides), C33H31O18*9, charge 0, SMILES [*]C1=C([*])C([*])=C(C2=C(O[C@@H]3O[C@H](CO)[C@@H](O)[C@H](O)[C@H]3O[C@@H]3O[C@H](CO)[C@@H](O)[C@H](O)[C@H]3O[C@@H]3O[C@H](CO)[C@@H](O)[C@H](O)[C@H]3O)C(=O)C3=C([*])C([*])=C([*])C([*])=C3O2)C([*])=C1[*]
- CoA (MNXM727276; chebi:57287), C21H32N7O16P3S, charge -4, SMILES CC(C)(COP(=O)([O-])OP(=O)([O-])OC[C@H]1O[C@@H](N2C=NC3=C2N=CN=C3N)[C@H](O)[C@@H]1OP(=O)([O-])[O-])[C@@H](O)C(=O)NCCC(=O)NCCS
- a flavonol 3-O-(6-(4-coumaroyl)-beta-D glucosyl-(1->2)-beta-D-glucosyl-(1->2)-beta-D-glucoside) (MNXM731830; metacycM:Flavonol-cumaroyl-glucosides), C42H37O20*9, charge 0, SMILES [*]C1=C([*])C([*])=C(C2=C(O[C@@H]3O[C@H](CO)[C@@H](O)[C@H](O)[C@H]3O[C@@H]3O[C@H](CO)[C@@H](O)[C@H](O)[C@H]3O[C@@H]3O[C@H](COC(=O)/C=C/C4=CC=C(O)C=C4)[C@@H](O)[C@H](O)[C@H]3O)C(=O)C3=C([*])C([*])=C([*])C([*])=C3O2)C([*])=C1[*]
EC numbers: 2.3.1.173 (flavonol-3-O-triglucoside O-coumaroyltransferase)

The same reaction in each source database:
- MetaCyc 2.3.1.173-RXN: (E)-4-coumaroyl-CoA + a flavonol 3-O-(beta-D-glucosyl-(1->2)-beta-D-glucosyl (1->2)-beta-D-glucoside) = coenzyme A + a flavonol 3-O-(6-(4-coumaroyl)-beta-D glucosyl-(1->2)-beta-D-glucosyl-(1->2)-beta-D-glucoside)
